LTB4R2 (leukotriene B4 receptor 2)
Homo sapiens, PhosphoSitePlus regulatory sites

Protein type: GPCR, family 1; Membrane protein, integral; Membrane protein, multi-pass; Motility/polarity/chemotaxis; Receptor, GPCR
UniProt: Q9NPC1

Modified sites with a known effect (1):
- T324 phosphorylation: GGRSREGtMELRTTP | domain TM | function: molecular association, regulation | process: cell motility, induced | protein binding: RANBP9 (disrupted) | PMID 22044535; 23928309
